Mosapramine hydrochloride (JAN)
KEGG drug D01548
Also called: Cremin (TN)

## Properties
- Formula: C28H35ClN4O. 2HCl
- Exact mass: 550.2033
- Mol weight: 551.9786

## Efficacy
- Antipsychotic

## Targets
- DRD2
- DRD3
- DRD4

## Pathways of the targets
- Neuroactive ligand-receptor interaction (hsa04080)
- Dopaminergic synapse (hsa04728)

## Interactions
- Drug interaction

## Class
- Neuropsychiatric agent
- DG01942  Iminobenzyl antipsychotic
- DG01478  Dopamine antagonist
- DG01474  Dopamine D2-receptor antagonist

## Classification
- Anatomical Therapeutic Chemical (ATC) classification > N NERVOUS SYSTEM > N05 PSYCHOLEPTICS > N05A ANTIPSYCHOTICS > N05AX Other antipsychotics > N05AX10 Mosapramine
- Therapeutic category of drugs in Japan > 1  Agents affecting nervous system and sensory organs > 11  Agents affecting central nervous system > 117  Psychotropics > 1179  Others
- Target-based classification of drugs > G Protein-coupled receptors > Rhodopsin family > Dopamine > DRD2
- Target-based classification of drugs > G Protein-coupled receptors > Rhodopsin family > Dopamine > DRD3
- Target-based classification of drugs > G Protein-coupled receptors > Rhodopsin family > Dopamine > DRD4

## Comment
- Iminodibenzyl derivative
- Therapeutic category: 1179
- ATC code: N05AX10
- Chemical structure group: DG00905
- Product (DG00905): D01548<JP>

## Cross-references
- CAS: 98043-60-8
- PubChem: 7848611
- ChEBI: 31866
- LigandBox: D01548
- NIKKAJI: J263.323J
